Blood–brain barrier and the neurovascular unit in subarachnoid hemorrhage: molecular events and potential treatments
The blood–brain barrier and the neurovascular unit in subarachnoid hemorrhage: molecular events and potential treatments. Peter Solár, et al. Fluids Barriers CNS. 2022;19:29. PMC8996682, F4

Reaction of pericytes to SAH. Pericytes are in direct communication with ECs, and thus, pericyte contraction in response to SAH can alter BBB integrity. Pericytes are exposed to high concentrations of Hb and other substances such as ET-1, AT2, 20- 20-HETE, TX2, and ATP present in the CSF after SAH that have a predominant constrictor effect. CypA release, caused by Hb, and ROS, can activate CD147, which activates the NF-κB pathway, causing increased expression of MMP-9 and pro-inflammatory cytokines such as IL-6 and TGF-β, as well as upregulation of adhesion molecules (ICAM-1 and VCAM-1). MMP-9 is also upregulated via activation of PAR1/4 by Tb. Upregulation of MMP-9 and elevated cytokines results in the degradation of basal lamina and TJ proteins, thus increasing BBB permeability, allowing leukocyte penetration into the CNS
